Olfr780 (MGI:MGI:3030614)
GO-CAM causal activity model. Organism: Mus musculus.

Annotated activities:
- Or6c68 acts causally upstream of or within G protein-coupled receptor signaling pathway [PMID 14611657]
- Or6c68 acts causally upstream of or within sensory perception of smell [PMID 14611657]
- Or6c68 has olfactory receptor activity [PMID 14611657]
Other statements:
- Or6c68 (located in membrane) [PMID 14611657]